Pathway figure: Gene expression changes in the representative pathway of each group
Paper: Mapping the dynamics of insulin-responsive pathways in the blood–brain barrier endothelium using time-series transcriptomics data. Zengtao Wang, et al. NPJ Syst Biol Appl. 2022;8:29. PMC9381797, F4

Caption: a Inhibition of matrix metalloproteases (enriched in Group 1). b Insulin receptor signaling (enriched in Group 2). c Interferon signaling (enriched in Group 3). Downregulated genes are indicated with green shading and upregulated genes in red.
